Automatic matches of the figure's words to Homo sapiens gene names (unchecked): CXCL12, CXCR4, ACKR3, MAP2K2, MAP2K1, AKT1, AKT2, AKT3, MAPK1, MAPK3, CHUK

Caption: The figure illustrates the CXCL12-mediated signaling pathways through CXCR4 and CXCR7, driving proliferation and metastasis. CXCL12 binds to CXCR4 and CXCR7, activating downstream signaling cascades. CXCR4 signaling involves MEK1/2 and PI3K, leading to AKT activation, which promotes cell proliferation. CXCR7 signaling activates ERK1/2, which in turn stimulates IKKα/β and NF-κB, contributing to metastasis. AKT also directly regulates NF-κB, further enhancing metastatic progression
Paper: CXCR4-targeted therapy in lung cancer: plerixafor as a promising antimetastatic agent. Prasanna Srinivasan Ramalingam, et al. Front Pharmacol. 2025 Nov 26;16(NA). PMC12689919, F2
Pathway figure: Figure illustrates the CXCL12-mediated signaling pathways through CXCR4 and CXCR7, driving proliferation and metastasis
